Benzoate degradation in Pseudomonas aeruginosa UCBPP-PA14
Subsystem of Pseudomonas aeruginosa PA14 (BioModels MODEL2205090001), a genome-scale metabolic model of Pseudomonas aeruginosa UCBPP-PA14. It holds 12 reactions and 26 genes.
The model assigns no subsystems; reactions are grouped by the KEGG pathway of their KEGG reaction, so a group may be only a fragment of its pathway.

- 4-Hydroxybenzoate + H+ + NADPH + O2 -> H2O + NADP+ + 3,4-Dihydroxybenzoate in the cytosol. 4 hydroxybenzoate NADPHoxygen oxidoreductase  3 hydroxylating (EC 1.14.13.33, 1.14.13.2), encoded by PA14_03050. Rhea 19477, 19478; KEGG R01298; MetaNetX MNXR95009.
- O2 + 3,4-Dihydroxybenzoate -> 2 H+ + Cis,cis-Butadiene-1,2,4-tricarboxylate in the cytosol. Protocatechuate 3 4 dioxygenase (EC 1.13.11.3), encoded by PA14_01900 and PA14_01910. Rhea 10084, 10085; KEGG R01631; MetaNetX MNXR102399.
- H+ + NADH + O2 + Benzoate -> NAD+ + Cis-1,2-Dihydroxycyclohexa-3,5-diene-1-carboxylate in the cytosol. Benzoate 1,2-dioxygenase (EC 1.14.12.10, 1.14.12.-, 1.18.1.-), encoded by PA14_32080 and PA14_32100 and PA14_32110. Rhea 12633, 12634; KEGG R05621; MetaNetX MNXR96359.
- NAD+ + Cis-1,2-Dihydroxycyclohexa-3,5-diene-1-carboxylate -> CO2 + NADH + Catechol in the cytosol. 1,2-dihydrodihydroxybenzoate dehydrogenase (EC 1.3.1.25, 1.3.1.-), encoded by PA14_32130. Rhea 11560, 11561; KEGG R00813; MetaNetX MNXR96366.
- O2 + Catechol -> 2 H+ + Cis,cis-Muconate in the cytosol. Catechol 1,2-dioxygenase; (EC 1.13.11.1), encoded by PA14_32240. Rhea 23852, 23853; KEGG R00817; MetaNetX MNXR96458.
- (S)-3-Hydroxybutanoyl-CoA <-> Crotonoyl-CoA + H2O in the cytosol. 3-hydroxyacyl-CoA dehydratase (3-hydroxybutanoyl-CoA) (EC 4.2.1.55, 4.2.1.150, 4.2.1.17, 1.1.1.35, 5.1.2.3, 5.3.3.8), encoded by PA14_25080 or PA14_68530 or PA14_54640 or PA14_42080 or PA14_41950 or PA14_56250. Rhea 26558, 26559; KEGG R03026; MetaNetX MNXR97883.
- H2O + 5-Oxo-4,5-dihydrofuran-2-acetate -> H+ + 3-Oxoadipate in the cytosol. 3-oxoadipate enol-lactone hydrolase (EC 3.1.1.24), encoded by PA14_02840. Rhea 10184, 10185; KEGG R02991; MetaNetX MNXR102247.
- 3-Oxoadipate + Succinyl-CoA -> 3-Oxoadipyl-CoA + Succinate in the cytosol. 3-oxoadipate CoA-transferase (EC 2.8.3.6, 2.8.3.5), encoded by PA14_38660 and PA14_38640. Rhea 12048, 12049; KEGG R02990; MetaNetX MNXR94940.
- CoA + 3-Oxoadipyl-CoA -> Acetyl-CoA + Succinyl-CoA in the cytosol. 3-oxoadipyl-CoA thiolase (EC 2.3.1.16, 2.3.1.174), encoded by PA14_02790. Rhea 19481, 19482; KEGG R00829; MetaNetX MNXR94967.
- 2 Acetyl-CoA <-> Acetoacetyl-CoA + CoA in the cytosol. Acetyl-CoA C-acetyltransferase (EC 2.3.1.9, 2.3.1.16), encoded by PA14_63250 or PA14_19430 or PA14_38630 or PA14_26010 or PA14_42090 or PA14_17880 or PA14_31530. Rhea 21036, 21037; KEGG R00238; MetaNetX MNXR95194.
- ATP + CoA + 4 H+ + Benzoate -> AMP + Diphosphate + Benzoyl-CoA in the cytosol. Benzoate CoA ligase (EC 6.2.1.25, 6.2.1.32), encoded by PA14_51430. Rhea 10132, 10133; KEGG R01422; MetaNetX MNXR96223.
- 4-Hydroxybenzoate + ATP + CoA -> AMP + Diphosphate + 4 hydroxybenoyl CoA in the cytosol. 4-hydroxybenzoate--coenzyme A ligase (EC 6.2.1.27, 6.2.1.32), encoded by PA14_51430. Rhea 23116, 23117; KEGG R01300; MetaNetX MNXR96224.